Automatic matches of the figure's words to Homo sapiens gene names (unchecked): MAPK8, MAP2K7, MAPK10, MAPK9, MAP2K4, MAP2K6, MAP2K3, MAPK3, MAPK1, MAP2K5

Caption: Simplifed MAPK signaling. Receptor activation by growth factors or mitogens triggers a signal cascade in which mitogen activated protein kinase kinase kinases (MAPKKK) are activated and in turn activate mitogen activated kinase kinases (MAPKK) and then the mitogen activated protein kinases (MAPK), ERK, JNK, and P38. Evidence suggests that this pathway is upregulated in PD substantia nigra dopaminergic neurons, potentially contributing to cell death.
Paper: Parkinson’s disease-implicated kinases in the brain; insights into disease pathogenesis. Nicolas Dzamko, et al. Front Mol Neurosci. 2014;7:57. PMC4068290, F2
Pathway figure: Simplifed MAPK signaling
